CTP biosynthesis via salvage pathway in Shewanella baltica (strain OS195)

Class: Pyrimidine metabolism

Sub-pathway: CTP from cytidine
Step 1 of 3: Uridine kinase, gene udk (Sbal195_2576), UniProt A9L4F4, EC 2.7.1.48
  uridine + ATP = UMP + ADP + H(+) [RHEA:16825]
  cytidine + ATP = CMP + ADP + H(+) [RHEA:24674]
  Location: Cytoplasm
  Evidence for the pathway: by sequence model
